Pathway figure: Integrated genomic sequencing in myeloid blast crisis chronic myeloid leukemia (MBC-CML), identified potentially important findings in the context of leukemogenesis model
Paper: Integrated genomic sequencing in myeloid blast crisis chronic myeloid leukemia (MBC-CML), identified potentially important findings in the context of leukemogenesis model. Golnaz Ensieh Kazemi-Sefat, et al. Sci Rep. 2022;12:12816. PMC9329277, F4
Candidate Homo sapiens genes, from OCR of the figure and alias matching: EZH2, ASXL1, PHF6, GATA2, TP53, CUX1, WT1, IKZF1, PRPF8, PIK3CB, ABL1, PTPN11P3, PTPN11, ATM, CHEK2, BRCA2

Caption: The detected SNV and Indel variants in WES related to leukemogenic gene classes. The classes of leukemogenic genes includ signaling pathway genes (class I), transcription factors (class II), epigenetic regulators (class III), tumor suppressor and DNA repair genes (class IV) and components of the spliceosome (class V).
